EC 3.1.12.1: 5' to 3' exodeoxyribonuclease (nucleoside 3'-phosphate-forming)

Reaction catalysed:
- exonucleolytic cleavage in the 5'- to 3'-direction to yield nucleoside 3'-phosphates
Other names: 5' to 3' single stranded DNA exonuclease
Comments:
- Preference for single-stranded DNA.
Class: Hydrolases (EC 3.-.-.-) > Acting on ester bonds (EC 3.1.-.-) > Exodeoxyribonucleases producing 3'-phosphomonoesters (EC 3.1.12.-)
Cofactors recorded on its proteins: Mg(2+) (11), Mn(2+) (11), [4Fe-4S] cluster (11), Cu(2+) (6), [2Fe-2S] cluster (1), Co(2+) (1)

Swiss-Prot proteins (12 in 11 organisms):
- Aeropyrum pernix (strain ATCC 700893 / DSM 11879 / JCM 9820 / NBRC 100138 / K1): cas4 (Q9YCL9)
- Francisella tularensis subsp. novicida (strain ATCC 15482 / CCUG 33449 / U112): cas4 (A0Q5Y6)
- Geobacter sulfurreducens (strain ATCC 51573 / DSM 12127 / PCA): cas4-cas1 (Q74H36)
- Haloferax volcanii (strain ATCC 29605 / DSM 3757 / JCM 8879 / NBRC 14742 / NCIMB 2012 / VKM B-1768 / DS2) (Halobacterium volcanii): cas4 (D4GQN9)
- Leptospira interrogans serogroup Icterohaemorrhagiae serovar Lai (strain 56601): cas4-cas1 (Q8F1F5)
- Methanocaldococcus jannaschii (strain ATCC 43067 / DSM 2661 / JAL-1 / JCM 10045 / NBRC 100440) (Methanococcus jannaschii): cas4 (Q57822)
- Myxococcus xanthus (strain DK1622): cas4-cas1 (Q1CW50)
- Pyrobaculum calidifontis (strain DSM 21063 / JCM 11548 / VA1): cas4 (A3MTK6)
- Rhodospirillum rubrum (strain ATCC 11170 / ATH 1.1.1 / DSM 467 / LMG 4362 / NCIMB 8255 / S1): cas4 (Q2RRV2), cas4-cas1 (Q2RY11)
- Saccharolobus solfataricus (strain ATCC 35092 / DSM 1617 / JCM 11322 / P2) (Sulfolobus solfataricus): cas4 (Q97TX9)
- Thermoproteus tenax (strain ATCC 35583 / DSM 2078 / JCM 9277 / NBRC 100435 / Kra 1): cas4 (G4RJY5)
